Hydrogen sulfide biosynthesis in Escherichia coli O127:H6 (strain E2348/69 / EPEC)

Class: Sulfur metabolism

Sub-pathway: sulfite from sulfate
Step 1 of 3: Sulfate adenylyltransferase subunit 2, gene cysD (E2348C_3022), UniProt B7UHH1, EC 2.7.7.4
  sulfate + ATP + H(+) = adenosine 5'-phosphosulfate + diphosphate [RHEA:18133]
  Function: With CysN forms the ATP sulfurylase (ATPS) that catalyzes the adenylation of sulfate producing adenosine 5'-phosphosulfate (APS) and diphosphate, the first enzymatic step in sulfur assimilation pathway. APS synthesis involves the formation of a high-energy phosphoric-sulfuric acid anhydride bond driven by GTP hydrolysis by CysN coupled to ATP hydrolysis by CysD.
  Evidence for the pathway: by sequence model
Step 1 of 3: Sulfate adenylyltransferase subunit 1, gene cysN (E2348C_3021), UniProt B7UHH0, EC 2.7.7.4
  sulfate + ATP + H(+) = adenosine 5'-phosphosulfate + diphosphate [RHEA:18133]
  Evidence for the pathway: by sequence model
Step 2 of 3: Adenylyl-sulfate kinase, gene cysC (E2348C_3020), UniProt B7UHG9, EC 2.7.1.25
  adenosine 5'-phosphosulfate + ATP = 3'-phosphoadenylyl sulfate + ADP + H(+) [RHEA:24152]
  Evidence for the pathway: by sequence model
Step 3 of 3: Phosphoadenosine 5'-phosphosulfate reductase, gene cysH (E2348C_3025), UniProt B7UHH4, EC 1.8.4.8
  [thioredoxin]-disulfide + sulfite + adenosine 3',5'-bisphosphate + 2 H(+) = [thioredoxin]-dithiol + 3'-phosphoadenylyl sulfate [RHEA:11724]
  Location: Cytoplasm
  Function: Catalyzes the formation of sulfite from phosphoadenosine 5'-phosphosulfate (PAPS) using thioredoxin as an electron donor.
  Evidence for the pathway: by sequence model

Sub-pathway: hydrogen sulfide from sulfite (NADPH route)
Step 1 of 1: Sulfite reductase [NADPH] hemoprotein beta-component, gene cysI (E2348C_3026), UniProt B7UHH5, EC 1.8.1.2
  hydrogen sulfide + 3 NADP(+) + 3 H2O = sulfite + 3 NADPH + 4 H(+) [RHEA:13801]
  Cofactors: siroheme, [4Fe-4S] cluster
  Function: Component of the sulfite reductase complex that catalyzes the 6-electron reduction of sulfite to sulfide. This is one of several activities required for the biosynthesis of L-cysteine from sulfate.
  Evidence for the pathway: by sequence model
